Left side:
- (2S)-liquiritigenin [liquiritigenin]: CHEBI:28777; formula C15H12O4, charge 0; SMILES O=C1C[C@@H](c2ccc(O)cc2)Oc2cc(O)ccc21
- reduced [NADPH--hemoprotein reductase]: GENERIC:11964; reactive part FMNH2 (CHEBI:57618)
- O2 [dioxygen]: CHEBI:15379; formula O2, charge 0; SMILES O=O
Right side:
- licodione [licodione(1−)]: CHEBI:77711; formula C15H11O5, charge -1; SMILES O=C(CC(=O)c1ccc(O)cc1O)c1ccc([O-])cc1
- oxidized [NADPH--hemoprotein reductase]: GENERIC:11965; reactive part FMN (CHEBI:58210)
- H2O [water]: CHEBI:15377; formula H2O, charge 0; SMILES O
- 2 x H(+) [hydron]: CHEBI:15378; formula H, charge 1; SMILES [H+]
Reaction SMILES (left to right): O=C1C[C@@H](C2=CC=C(O)C=C2)OC2=C1C=CC(O)=C2.CC1=C(C)C=C2C(=C1)NC1=C(NC(=O)NC1=O)N2C[C@H](O)[C@H](O)[C@H](O)COP(=O)([O-])[O-].O=O>>O=C(CC(=O)C1=C(O)C=C(O)C=C1)C1=CC=C([O-])C=C1.CC1=C(C)C=C2C(=C1)/N=C1/C(=O)[N-]C(=O)N=C1N2C[C@H](O)[C@H](O)[C@H](O)COP(=O)([O-])[O-].[H]O[H].[H+].[H+]
Status: approved, chemically balanced.

Enzymes curated in Swiss-Prot (1 proteins, 1 organisms):
- Glycyrrhiza echinata (Licorice): CYP93B1, (2S)-flavanone 2-hydroxylase (P93149; physiological direction left-to-right; experimental; PMID:9708921)

Literature: PMID:12232298, PMID:9708921

These participants make up RHEA:15697: (2S)-liquiritigenin + reduced [NADPH--hemoprotein reductase] + O2 = licodione + oxidized [NADPH--hemoprotein reductase] + H2O + 2 H(+)
Cross-references: KEGG R07198
